Curated chemical-gene interactions, Comparative Toxicogenomics Database
Organism: Bos taurus

Interactions in context:
- the compound inhibits the reaction [ADCYAP1 protein modified form results in increased secretion of Catecholamines] (PMID 12183654)

Effects on cell and tissue processes:
- the compound inhibits the reaction [Acetylcholine results in increased positive regulation of catecholamine secretion], in Adrenal Medulla, Chromaffin Cells, Cells, Cultured (PMID 12183654)
- the compound inhibits the reaction [Potassium Chloride results in increased positive regulation of catecholamine secretion], in Adrenal Medulla, Chromaffin Cells, Cells, Cultured (PMID 12183654)
- the compound inhibits the reaction [Acetylcholine results in increased positive regulation of cytosolic calcium ion concentration], in Adrenal Medulla, Chromaffin Cells, Cells, Cultured (PMID 12183654)
- the compound inhibits the reaction [ADCYAP1 protein modified form results in increased positive regulation of cytosolic calcium ion concentration], in Adrenal Medulla, Chromaffin Cells, Cells, Cultured (PMID 12183654)
- the compound inhibits the reaction [Potassium Chloride results in increased positive regulation of cytosolic calcium ion concentration], in Adrenal Medulla, Chromaffin Cells, Cells, Cultured (PMID 12183654)

Compound: Nicardipine (MeSH D009529)
